SynGO synapse annotation of Tpd52
Organism: Mus musculus
Type: Gene Ontology causal activity model
Rationale: Tpd52 is present in FASS-sorted, VGluT1Venus-containing synaptosomes. Subcellular fractionation revealed Tpd52 to be strongly enriched in the synaptic cytosol fraction (LS2, Fig.6H). Immunocytochemistry of cultured hippocampal neurons revealed colocalization with VGluT1, PSD-95 and MAP2 immunoreactivity (Fig.6J,K and S4). Antibody: Tpd52 (1:250; Shehata et al, 2008): Membranes were washed twice with TBS and incubated with affinity-purified rabbit polyclonal D52 antisera (1:100). No specific information on the antibody or the specificity.. Experimental description: Briefly, forebrains of one or two mice were homogenized...
Gene products: Tpd52

Annotated activities:
1. activity of Tpd52 [PMID 24413018]
   occurs in: synapse (part of glutamatergic synapse (part of hippocampal formation)) [PMID 24413018]